#; yyaF-rpsF-ssb-rpsR

Organism: Bacillus subtilis 168
Source: DBTBS 4.1

Genes; Synonyms; Direction; Genome position; function, COG ID and conserved groups, where given
yyaF; -; 4199843..4200943; COG0012J; x0048-BAC
rpsF; -; 4199445..4199732; COG0360J; rpsF-STA rpsF-STR
ssb; -; 4197910..4198428; single-strand DNA-binding protein; ssb-BAC-1 ssb-BAC-2 ssb-OYP ssb-STA ssb-STR x1145-LAB
rpsR; -; 4198603..4198842; COG0238J; rpsR-BAC rpsR-LAB rpsR-STA rpsR-STR
Operon evidence: Northern blotting (2.4 kb transcript)
Reference: Lindner C, et al. (2004)
Comments: Internal promoter in front of rpsF, leading to a 1.2 kb transcript. Northern blotting results in BSORF also show a yyaDEF-rpsF-ssb-rpsR transcript.
Binding factor
Regulation; Location; Absolute position; Binding seq.(cis-element); Experimental evidence
ComK; Positive; ND; 4201054..4201070; ATCAAAGGGATTGGCAA
Ogura M, et al. (2002): AR RG HM DB
ComK; Positive; ND; 4201037..4201054; AGCTGAAAATGCTTTTTT
Ogura M, et al. (2002): AR RG HM DB
Terminator sequence; Absolute position; Position from stop codon; Free energy [kcal/mol]
Downstream of
GTAAAGAGCAAGGACCTTCGGGTTCTTGCTCTTTTTTATAGGGGGG >>>>>>>>>>> <<<<<<<<<<<
rpsR
